Data on one enzyme class from the literature (BRENDA) (part 9 of 15)
Reaction: protein glutamine + alkylamine = protein N5-alkylglutamine + NH3

Prime, M.E.; Andersen, O.A.; Barker, J.J.; Brooks, M.A.; Cheng, R.K.; Toogood-Johnson, I.; Courtney, S.M.; Brookfield, F.A.; Yarnold, C.J.; Marston, R.W.; Johnson, P.D.; Johnsen, S.F.; Palfrey, J.J.; Vaidya, D.; Erfan, S.; Ichihara, O.; Felicetti, B.; Palan, S.; Pedret-Dunn, A.; Schaertl, S.; Sternberger, I. Discovery and structure-activity relationship of potent and selective covalent inhibitors of transglutaminase 2 for Huntingtons disease (2012), J. Med. Chem., 55, 1021-1046.
Organisms: Homo sapiens
IC50: 0.00001 mM for N-[4-[4-(adamantane-1-carbonyl)piperazine-1-sulfonyl]-phenyl]acrylamide (in 25 mM HEPES, pH 7.4, 250 mM NaCl, 2 mM MgCl2, 10 mM CaCl2, 0.2 mM dithiothreitol, and 0.05% (v/v) Pluronic F-127 at 37°C); 0.000014 mM for N-[5-[4-(adamantane-1-carbonyl)piperazine-1-sulfonyl]-pyrimidin-2-yl]acrylamide (in 25 mM HEPES, pH 7.4, 250 mM NaCl, 2 mM MgCl2, 10 mM CaCl2, 0.2 mM dithiothreitol, and 0.05% (v/v) Pluronic F-127 at 37°C); 0.000015 mM for N-[5-[4-(adamantane-1-carbonyl)piperazine-1-sulfonyl]-pyridin-2-yl]acrylamide (in 25 mM HEPES, pH 7.4, 250 mM NaCl, 2 mM MgCl2, 10 mM CaCl2, 0.2 mM dithiothreitol, and 0.05% (v/v) Pluronic F-127 at 37°C); 0.00002 mM for N-[4-[4-(octahydroisoquinoline-2-carbonyl)piperazine-1-sulfonyl]phenyl]acrylamide (in 25 mM HEPES, pH 7.4, 250 mM NaCl, 2 mM MgCl2, 10 mM CaCl2, 0.2 mM dithiothreitol, and 0.05% (v/v) Pluronic F-127 at 37°C); 0.000025 mM for N-[4-[4-(3-methylpyridin-2-yl)piperazine-1-sulfonyl]phenyl]-acrylamide (in 25 mM HEPES, pH 7.4, 250 mM NaCl, 2 mM MgCl2, 10 mM CaCl2, 0.2 mM dithiothreitol, and 0.05% (v/v) Pluronic F-127 at 37°C); 0.000025 mM for 1-ethyl-3-(4-methoxyphenyl)-6-methylpyrimido[5,4-e][1,2,4]triazine-5,7(1H,6H)-dione (in 25 mM HEPES, pH 7.4, 250 mM NaCl, 2 mM MgCl2, 10 mM CaCl2, 0.2 mM dithiothreitol, and 0.05% (v/v) Pluronic F-127 at 37°C); 0.000026 mM for N-[4-[4-(octahydroquinoline-1-carbonyl)piperazine-1-sulfonyl]phenyl]acrylamide (in 25 mM HEPES, pH 7.4, 250 mM NaCl, 2 mM MgCl2, 10 mM CaCl2, 0.2 mM dithiothreitol, and 0.05% (v/v) Pluronic F-127 at 37°C); 0.000026 mM for 4-(2-acryloylaminopyrimidine-5-sulfonyl)piperazine-1-carboxylic acid tert-butyl ester (in 25 mM HEPES, pH 7.4, 250 mM NaCl, 2 mM MgCl2, 10 mM CaCl2, 0.2 mM dithiothreitol, and 0.05% (v/v) Pluronic F-127 at 37°C); 0.000032 mM for N-[4-(4-cyclopentanecarbonylpiperazine-1-sulfonyl)-phenyl]acrylamide (in 25 mM HEPES, pH 7.4, 250 mM NaCl, 2 mM MgCl2, 10 mM CaCl2, 0.2 mM dithiothreitol, and 0.05% (v/v) Pluronic F-127 at 37°C); 0.000034 mM for N-[4-[4-(2-phenylcyclopropanecarbonyl)piperazine-1-sulfonyl]phenyl]acrylamide (in 25 mM HEPES, pH 7.4, 250 mM NaCl, 2 mM MgCl2, 10 mM CaCl2, 0.2 mM dithiothreitol, and 0.05% (v/v) Pluronic F-127 at 37°C); 0.000035 mM for N-[4-[4-(6-methylpyridin-2-yl)piperazine-1-sulfonyl]phenyl]-acrylamide (in 25 mM HEPES, pH 7.4, 250 mM NaCl, 2 mM MgCl2, 10 mM CaCl2, 0.2 mM dithiothreitol, and 0.05% (v/v) Pluronic F-127 at 37°C); 0.000037 mM for N-[4-[4-(piperidine-1-carbonyl)piperazine-1-sulfonyl]-phenyl]acrylamide (in 25 mM HEPES, pH 7.4, 250 mM NaCl, 2 mM MgCl2, 10 mM CaCl2, 0.2 mM dithiothreitol, and 0.05% (v/v) Pluronic F-127 at 37°C); 0.000041 mM for N-[4-[4-(4,4-difluoropiperidine-1-carbonyl)piperazine-1-sulfonyl]phenyl]acrylamide (in 25 mM HEPES, pH 7.4, 250 mM NaCl, 2 mM MgCl2, 10 mM CaCl2, 0.2 mM dithiothreitol, and 0.05% (v/v) Pluronic F-127 at 37°C); 0.000044 mM for 4-(4-acryloylaminobenzenesulfonyl)piperazine-1-carboxylic acid cyclopentyl ester (in 25 mM HEPES, pH 7.4, 250 mM NaCl, 2 mM MgCl2, 10 mM CaCl2, 0.2 mM dithiothreitol, and 0.05% (v/v) Pluronic F-127 at 37°C); 0.000046 mM for 4-(4-acryloylaminobenzenesulfonyl)piperazine-1-carboxylicacid 2,3-difluorobenzyl ester (in 25 mM HEPES, pH 7.4, 250 mM NaCl, 2 mM MgCl2, 10 mM CaCl2, 0.2 mM dithiothreitol, and 0.05% (v/v) Pluronic F-127 at 37°C); 0.000052 mM for N-[4-[4-(3-trifluoromethylpyridin-2-yl)piperazine-1-sulfonyl]phenyl]acrylamide (in 25 mM HEPES, pH 7.4, 250 mM NaCl, 2 mM MgCl2, 10 mM CaCl2, 0.2 mM dithiothreitol, and 0.05% (v/v) Pluronic F-127 at 37°C); 0.000054 mM for 4-(4-acryloylaminobenzenesulfonyl)piperazine-1-carboxylicacid 4-fluorobenzyl ester (in 25 mM HEPES, pH 7.4, 250 mM NaCl, 2 mM MgCl2, 10 mM CaCl2, 0.2 mM dithiothreitol, and 0.05% (v/v) Pluronic F-127 at 37°C); 0.000054 mM for N-(4-[4-[2-(3-phenoxyphenyl)acetyl]piperazine-1-sulfonyl]-phenyl)acrylamide (in 25 mM HEPES, pH 7.4, 250 mM NaCl, 2 mM MgCl2, 10 mM CaCl2, 0.2 mM dithiothreitol, and 0.05% (v/v) Pluronic F-127 at 37°C); 0.000055 mM for N-[4-(4-pyridin-2-ylpiperazine-1-sulfonyl)phenyl]acrylamide (in 25 mM HEPES, pH 7.4, 250 mM NaCl, 2 mM MgCl2, 10 mM CaCl2, 0.2 mM dithiothreitol, and 0.05% (v/v) Pluronic F-127 at 37°C)
IC50: 0.000057 mM for N-[4-[4-(pyrrolidine-1-carbonyl)piperazine-1-sulfonyl]-phenyl]acrylamide (in 25 mM HEPES, pH 7.4, 250 mM NaCl, 2 mM MgCl2, 10 mM CaCl2, 0.2 mM dithiothreitol, and 0.05% (v/v) Pluronic F-127 at 37°C); 0.00006 mM for N-(4-[4-[2-(4-phenoxyphenyl)acetyl]piperazine-1-sulfonyl]-phenyl)acrylamide (in 25 mM HEPES, pH 7.4, 250 mM NaCl, 2 mM MgCl2, 10 mM CaCl2, 0.2 mM dithiothreitol, and 0.05% (v/v) Pluronic F-127 at 37°C); 0.000069 mM for 4-(2-acryloylaminopyrimidine-5-sulfonyl)piperazine-1-carboxylic acid benzyl ester (in 25 mM HEPES, pH 7.4, 250 mM NaCl, 2 mM MgCl2, 10 mM CaCl2, 0.2 mM dithiothreitol, and 0.05% (v/v) Pluronic F-127 at 37°C); 0.00007 mM for 4-(4-acryloylaminobenzenesulfonyl)piperazine-1-carboxylic acid 3,5-difluorobenzyl ester (in 25 mM HEPES, pH 7.4, 250 mM NaCl, 2 mM MgCl2, 10 mM CaCl2, 0.2 mM dithiothreitol, and 0.05% (v/v) Pluronic F-127 at 37°C); 0.00007 mM for 4-(4-acryloylaminobenzenesulfonyl)piperazine-1-carboxylic acid 2-methylbenzyl ester (in 25 mM HEPES, pH 7.4, 250 mM NaCl, 2 mM MgCl2, 10 mM CaCl2, 0.2 mM dithiothreitol, and 0.05% (v/v) Pluronic F-127 at 37°C); 0.000072 mM for 4-(4-acryloylaminobenzenesulfonyl)piperazine-1-carboxylicacid ethyl ester (in 25 mM HEPES, pH 7.4, 250 mM NaCl, 2 mM MgCl2, 10 mM CaCl2, 0.2 mM dithiothreitol, and 0.05% (v/v) Pluronic F-127 at 37°C); 0.000076 mM for N-[4-[4-(6-trifluoromethylpyridin-3-yl)piperazine-1-sulfonyl]phenyl]acrylamide (in 25 mM HEPES, pH 7.4, 250 mM NaCl, 2 mM MgCl2, 10 mM CaCl2, 0.2 mM dithiothreitol, and 0.05% (v/v) Pluronic F-127 at 37°C); 0.000078 mM for 4-(6-acryloylaminopyridine-3-sulfonyl)piperazine-1-carboxylic acid benzyl ester (in 25 mM HEPES, pH 7.4, 250 mM NaCl, 2 mM MgCl2, 10 mM CaCl2, 0.2 mM dithiothreitol, and 0.05% (v/v) Pluronic F-127 at 37°C); 0.0000821 mM for 4-(4-acryloylaminobenzenesulfonyl)piperazine-1-carboxylic acid naphthalen-1-ylmethyl ester (in 25 mM HEPES, pH 7.4, 250 mM NaCl, 2 mM MgCl2, 10 mM CaCl2, 0.2 mM dithiothreitol, and 0.05% (v/v) Pluronic F-127 at 37°C); 0.000094 mM for 4-(4-acryloylaminobenzenesulfonyl)piperazine-1-carboxylic acid 2-chlorobenzyl ester (in 25 mM HEPES, pH 7.4, 250 mM NaCl, 2 mM MgCl2, 10 mM CaCl2, 0.2 mM dithiothreitol, and 0.05% (v/v) Pluronic F-127 at 37°C); 0.000096 mM for 3-(4-acryloylaminobenzenesulfonylamino)-(S)-pyrrolidine-1-carboxylic acid benzyl ester (in 25 mM HEPES, pH 7.4, 250 mM NaCl, 2 mM MgCl2, 10 mM CaCl2, 0.2 mM dithiothreitol, and 0.05% (v/v) Pluronic F-127 at 37°C); 0.000097 mM for 4-(6-acryloylaminopyridine-3-sulfonyl)piperazine-1-carboxylic acid tert-butyl ester (in 25 mM HEPES, pH 7.4, 250 mM NaCl, 2 mM MgCl2, 10 mM CaCl2, 0.2 mM dithiothreitol, and 0.05% (v/v) Pluronic F-127 at 37°C); 0.00011 mM for 4-(4-acryloylaminobenzenesulfonyl)piperazine-1-carboxylic acid 2-trifluoromethylbenzyl ester (in 25 mM HEPES, pH 7.4, 250 mM NaCl, 2 mM MgCl2, 10 mM CaCl2, 0.2 mM dithiothreitol, and 0.05% (v/v) Pluronic F-127 at 37°C); 0.00011 mM for 4-(4-acryloylaminobenzenesulfonyl)piperazine-1-carboxylic acid methyl ester (in 25 mM HEPES, pH 7.4, 250 mM NaCl, 2 mM MgCl2, 10 mM CaCl2, 0.2 mM dithiothreitol, and 0.05% (v/v) Pluronic F-127 at 37°C); 0.00011 mM for N-[4-(4-cyclopropanecarbonylpiperazine-1-sulfonyl)-phenyl]acrylamide (in 25 mM HEPES, pH 7.4, 250 mM NaCl, 2 mM MgCl2, 10 mM CaCl2, 0.2 mM dithiothreitol, and 0.05% (v/v) Pluronic F-127 at 37°C); 0.00011 mM for 4-(4-acryloylamino-2-chlorobenzenesulfonyl)piperazine-1-carboxylic acid tert-butyl ester (in 25 mM HEPES, pH 7.4, 250 mM NaCl, 2 mM MgCl2, 10 mM CaCl2, 0.2 mM dithiothreitol, and 0.05% (v/v) Pluronic F-127 at 37°C); 0.00012 mM for 4-(4-acryloylaminobenzenesulfonyl)piperazine-1-carboxylic acid benzyl ester (in 25 mM HEPES, pH 7.4, 250 mM NaCl, 2 mM MgCl2, 10 mM CaCl2, 0.2 mM dithiothreitol, and 0.05% (v/v) Pluronic F-127 at 37°C); 0.00013 mM for N-(4-[4-[2-(2-phenoxyphenyl)acetyl]piperazine-1-sulfonyl]-phenyl)acrylamide (in 25 mM HEPES, pH 7.4, 250 mM NaCl, 2 mM MgCl2, 10 mM CaCl2, 0.2 mM dithiothreitol, and 0.05% (v/v) Pluronic F-127 at 37°C)
IC50: 0.00014 mM for 5-(4-acryloylaminobenzenesulfonyl)hexahydropyrrolo[3,4-c]pyrrole-2-carboxylic acid benzyl ester (in 25 mM HEPES, pH 7.4, 250 mM NaCl, 2 mM MgCl2, 10 mM CaCl2, 0.2 mM dithiothreitol, and 0.05% (v/v) Pluronic F-127 at 37°C); 0.00014 mM for 4-[4-(3-(Z)-chloroacryloylamino)benzenesulfonyl]-piperazine-1-carboxylic acid tert-butyl ester (in 25 mM HEPES, pH 7.4, 250 mM NaCl, 2 mM MgCl2, 10 mM CaCl2, 0.2 mM dithiothreitol, and 0.05% (v/v) Pluronic F-127 at 37°C); 0.00016 mM for N-[4-[4-(3-phenylpropionyl)piperazine-1-sulfonyl]phenyl]-acrylamide (in 25 mM HEPES, pH 7.4, 250 mM NaCl, 2 mM MgCl2, 10 mM CaCl2, 0.2 mM dithiothreitol, and 0.05% (v/v) Pluronic F-127 at 37°C); 0.00018 mM for N-[4-(4-phenylpiperazine-1-sulfonyl)phenyl]acrylamide (in 25 mM HEPES, pH 7.4, 250 mM NaCl, 2 mM MgCl2, 10 mM CaCl2, 0.2 mM dithiothreitol, and 0.05% (v/v) Pluronic F-127 at 37°C); 0.00018 mM for N-[5-(4-cyclopropanecarbonylpiperazine-1-sulfonyl)-pyridin-2-yl]acrylamide (in 25 mM HEPES, pH 7.4, 250 mM NaCl, 2 mM MgCl2, 10 mM CaCl2, 0.2 mM dithiothreitol, and 0.05% (v/v) Pluronic F-127 at 37°C); 0.00018 mM for 4-(4-acryloylamino-2-trifluoromethylbenzenesulfonyl)-piperazine-1-carboxylic acid benzyl ester (in 25 mM HEPES, pH 7.4, 250 mM NaCl, 2 mM MgCl2, 10 mM CaCl2, 0.2 mM dithiothreitol, and 0.05% (v/v) Pluronic F-127 at 37°C); 0.00019 mM for N-[4-[4-(2-trifluoromethylphenyl)piperazine-1-sulfonyl]-phenyl]acrylamide (in 25 mM HEPES, pH 7.4, 250 mM NaCl, 2 mM MgCl2, 10 mM CaCl2, 0.2 mM dithiothreitol, and 0.05% (v/v) Pluronic F-127 at 37°C); 0.00019 mM for 4-(4-acryloylamino-2-fluorobenzenesulfonyl)piperazine-1-carboxylic acid tert-butyl ester (in 25 mM HEPES, pH 7.4, 250 mM NaCl, 2 mM MgCl2, 10 mM CaCl2, 0.2 mM dithiothreitol, and 0.05% (v/v) Pluronic F-127 at 37°C); 0.00021 mM for [1-(4-acryloylaminobenzenesulfonyl)piperidin-4-ylmethyl]-carbamic acid benzyl ester (in 25 mM HEPES, pH 7.4, 250 mM NaCl, 2 mM MgCl2, 10 mM CaCl2, 0.2 mM dithiothreitol, and 0.05% (v/v) Pluronic F-127 at 37°C); 0.00022 mM for [1-(4-acryloylaminobenzenesulfonyl)piperidin-4-yl]-carbamic acid benzyl ester (in 25 mM HEPES, pH 7.4, 250 mM NaCl, 2 mM MgCl2, 10 mM CaCl2, 0.2 mM dithiothreitol, and 0.05% (v/v) Pluronic F-127 at 37°C); 0.00022 mM for 4-(4-acryloylaminobenzenesulfonyl)piperazine-1-carboxylic acid naphthalen-2-ylmethyl ester (in 25 mM HEPES, pH 7.4, 250 mM NaCl, 2 mM MgCl2, 10 mM CaCl2, 0.2 mM dithiothreitol, and 0.05% (v/v) Pluronic F-127 at 37°C); 0.0003 mM for 5-(4-acryloylaminobenzenesulfonyl)-2,5-diazabicyclo-[2.2.1]heptane-2-carboxylic acid tert-butyl ester (in 25 mM HEPES, pH 7.4, 250 mM NaCl, 2 mM MgCl2, 10 mM CaCl2, 0.2 mM dithiothreitol, and 0.05% (v/v) Pluronic F-127 at 37°C); 0.00031 mM for N-[4-[4-(4-phenylbutyl)piperazine-1-sulfonyl]phenyl]-acrylamide (in 25 mM HEPES, pH 7.4, 250 mM NaCl, 2 mM MgCl2, 10 mM CaCl2, 0.2 mM dithiothreitol, and 0.05% (v/v) Pluronic F-127 at 37°C); 0.00035 mM for 4-(3-acryloylaminobenzenesulfonyl)piperazine-1-carboxylicacid benzyl ester (in 25 mM HEPES, pH 7.4, 250 mM NaCl, 2 mM MgCl2, 10 mM CaCl2, 0.2 mM dithiothreitol, and 0.05% (v/v) Pluronic F-127 at 37°C); 0.00038 mM for 4-[(4-acryloylaminobenzenesulfonylamino)methyl]-piperidine-1-carboxylic acid benzyl ester (in 25 mM HEPES, pH 7.4, 250 mM NaCl, 2 mM MgCl2, 10 mM CaCl2, 0.2 mM dithiothreitol, and 0.05% (v/v) Pluronic F-127 at 37°C); 0.00038 mM for N-[4-[4-(3-phenylpropyl)piperazine-1-sulfonyl]phenyl]-acrylamide (in 25 mM HEPES, pH 7.4, 250 mM NaCl, 2 mM MgCl2, 10 mM CaCl2, 0.2 mM dithiothreitol, and 0.05% (v/v) Pluronic F-127 at 37°C); 0.00045 mM for 4-(4-acryloylaminobenzenesulfonylamino)piperidine-1-carboxylic acid benzyl ester (in 25 mM HEPES, pH 7.4, 250 mM NaCl, 2 mM MgCl2, 10 mM CaCl2, 0.2 mM dithiothreitol, and 0.05% (v/v) Pluronic F-127 at 37°C); 0.00046 mM for 4-(4-acryloylaminobenzenesulfonyl)[1,4]diazepane-1-carboxylicacid benzyl ester (in 25 mM HEPES, pH 7.4, 250 mM NaCl, 2 mM MgCl2, 10 mM CaCl2, 0.2 mM dithiothreitol, and 0.05% (v/v) Pluronic F-127 at 37°C)
IC50: 0.0005 mM for 3-(4-acryloylaminobenzenesulfonylamino)-(R)-pyrrolidine-1-carboxylic acid benzyl ester (in 25 mM HEPES, pH 7.4, 250 mM NaCl, 2 mM MgCl2, 10 mM CaCl2, 0.2 mM dithiothreitol, and 0.05% (v/v) Pluronic F-127 at 37°C); 0.00052 mM for 3-(4-acryloylaminobenzenesulfonylamino)-(S)-pyrrolidine-1-carboxylic acid benzyl ester (in 25 mM HEPES, pH 7.4, 250 mM NaCl, 2 mM MgCl2, 10 mM CaCl2, 0.2 mM dithiothreitol, and 0.05% (v/v) Pluronic F-127 at 37°C); 0.00058 mM for 3-(4-acryloylaminobenzenesulfonylamino)-(R)-pyrrolidine-1-carboxylic acid benzyl ester (in 25 mM HEPES, pH 7.4, 250 mM NaCl, 2 mM MgCl2, 10 mM CaCl2, 0.2 mM dithiothreitol, and 0.05% (v/v) Pluronic F-127 at 37°C); 0.00067 mM for N-[4-nitrophenyl]acrylamide (in 25 mM HEPES, pH 7.4, 250 mM NaCl, 2 mM MgCl2, 10 mM CaCl2, 0.2 mM dithiothreitol, and 0.05% (v/v) Pluronic F-127 at 37°C); 0.00091 mM for 4-(4-acryloylamino-2-methylbenzenesulfonyl)piperazine-1-carboxylic acid tert-butyl ester (in 25 mM HEPES, pH 7.4, 250 mM NaCl, 2 mM MgCl2, 10 mM CaCl2, 0.2 mM dithiothreitol, and 0.05% (v/v) Pluronic F-127 at 37°C); 0.0012 mM for 4-(4-acryloylaminobenzenesulfonyl)piperazine-1-carboxylic acid tert-butyl ester (in 25 mM HEPES, pH 7.4, 250 mM NaCl, 2 mM MgCl2, 10 mM CaCl2, 0.2 mM dithiothreitol, and 0.05% (v/v) Pluronic F-127 at 37°C); 0.0013 mM for N-[4-(piperazine-1-sulfonyl)phenyl]acrylamide (in 25 mM HEPES, pH 7.4, 250 mM NaCl, 2 mM MgCl2, 10 mM CaCl2, 0.2 mM dithiothreitol, and 0.05% (v/v) Pluronic F-127 at 37°C); 0.0014 mM for 4-[4-(1-oxobut-2-ynylamino)benzenesulfonyl]piperazine-1-carboxylic acid tert-butyl ester (in 25 mM HEPES, pH 7.4, 250 mM NaCl, 2 mM MgCl2, 10 mM CaCl2, 0.2 mM dithiothreitol, and 0.05% (v/v) Pluronic F-127 at 37°C); 0.0015 mM for [2-[(4-acryloylaminobenzenesulfonyl)methylamino]ethyl]-methylcarbamic acid benzyl ester (in 25 mM HEPES, pH 7.4, 250 mM NaCl, 2 mM MgCl2, 10 mM CaCl2, 0.2 mM dithiothreitol, and 0.05% (v/v) Pluronic F-127 at 37°C); 0.0019 mM for N-[4-(pyrrolidine-1-sulfonyl)phenyl]acrylamide (in 25 mM HEPES, pH 7.4, 250 mM NaCl, 2 mM MgCl2, 10 mM CaCl2, 0.2 mM dithiothreitol, and 0.05% (v/v) Pluronic F-127 at 37°C); 0.0023 mM for 4-[4-(2-fluoroacryloylamino)benzenesulfonyl]piperazine-1-carboxylic acid tert-butyl ester (in 25 mM HEPES, pH 7.4, 250 mM NaCl, 2 mM MgCl2, 10 mM CaCl2, 0.2 mM dithiothreitol, and 0.05% (v/v) Pluronic F-127 at 37°C); 0.0025 mM for 4-(4-acryloylamino-2-methoxybenzenesulfonyl)piperazine-1-carboxylic acid tert-butyl ester (in 25 mM HEPES, pH 7.4, 250 mM NaCl, 2 mM MgCl2, 10 mM CaCl2, 0.2 mM dithiothreitol, and 0.05% (v/v) Pluronic F-127 at 37°C); 0.0028 mM for 4-(4-but-2-enoylaminobenzenesulfonyl)piperazine-1-carboxylic acid tert-butyl ester (in 25 mM HEPES, pH 7.4, 250 mM NaCl, 2 mM MgCl2, 10 mM CaCl2, 0.2 mM dithiothreitol, and 0.05% (v/v) Pluronic F-127 at 37°C); 0.0029 mM for [4-(4-acryloylpiperazine-1-sulfonyl)phenyl]carbamic acid benzyl ester (in 25 mM HEPES, pH 7.4, 250 mM NaCl, 2 mM MgCl2, 10 mM CaCl2, 0.2 mM dithiothreitol, and 0.05% (v/v) Pluronic F-127 at 37°C); 0.003 mM for N-(3-bromophenyl)acrylamide (in 25 mM HEPES, pH 7.4, 250 mM NaCl, 2 mM MgCl2, 10 mM CaCl2, 0.2 mM dithiothreitol, and 0.05% (v/v) Pluronic F-127 at 37°C); 0.0033 mM for N-(4-bromophenyl)acrylamide (in 25 mM HEPES, pH 7.4, 250 mM NaCl, 2 mM MgCl2, 10 mM CaCl2, 0.2 mM dithiothreitol, and 0.05% (v/v) Pluronic F-127 at 37°C); 0.0038 mM for N-[4-trifluoromethylphenyl]acrylamide (in 25 mM HEPES, pH 7.4, 250 mM NaCl, 2 mM MgCl2, 10 mM CaCl2, 0.2 mM dithiothreitol, and 0.05% (v/v) Pluronic F-127 at 37°C); 0.004 mM for 4-[4-(4-diazo-3-oxobutyl)benzenesulfonyl]piperazine-1-carboxylic acid benzyl ester (25 mM HEPES, pH 7.4, 250 mM NaCl, 2 mM MgCl2, 10 mM CaCl2, 0.2 mM dithiothreitol, and 0.05% (v/v) Pluronic F-127 at 37°C); 0.0045 mM for 4-[4-(acryloylmethyl-amino)benzenesulfonyl]piperazine-1-carboxylic acid tert-butyl ester (in 25 mM HEPES, pH 7.4, 250 mM NaCl, 2 mM MgCl2, 10 mM CaCl2, 0.2 mM dithiothreitol, and 0.05% (v/v) Pluronic F-127 at 37°C)
IC50: 0.005 mM for N-[4-methanesulfonylphenyl]acrylamide (in 25 mM HEPES, pH 7.4, 250 mM NaCl, 2 mM MgCl2, 10 mM CaCl2, 0.2 mM dithiothreitol, and 0.05% (v/v) Pluronic F-127 at 37°C); 0.0057 mM for N-[4-(aminomethyl)benzyl]-3-(5-[[[[(E)-2-phenylethenyl]sulfonyl](pyridin-2-ylmethyl)amino]methyl]-1,2,4-oxadiazol-3-yl)benzamide (in 25 mM HEPES, pH 7.4, 250 mM NaCl, 2 mM MgCl2, 10 mM CaCl2, 0.2 mM dithiothreitol, and 0.05% (v/v) Pluronic F-127 at 37°C); 0.0068 mM for 4-[4-(3-(E)-chloroacryloylamino)benzenesulfonyl]-piperazine-1-carboxylic acid tert-butyl ester (in 25 mM HEPES, pH 7.4, 250 mM NaCl, 2 mM MgCl2, 10 mM CaCl2, 0.2 mM dithiothreitol, and 0.05% (v/v) Pluronic F-127 at 37°C); 0.0069 mM for (5-bromothiophen-2-yl)(4-methyl-1H-pyrazol-1-yl)methanone (in 25 mM HEPES, pH 7.4, 250 mM NaCl, 2 mM MgCl2, 10 mM CaCl2, 0.2 mM dithiothreitol, and 0.05% (v/v) Pluronic F-127 at 37°C); 0.01 mM for 4-[4-(4,4,4-trifluorobut-2-enoylamino)benzenesulfonyl]-piperazine-1-carboxylic acid tert-butyl ester (IC50 above 0.01 mM, in 25 mM HEPES, pH 7.4, 250 mM NaCl, 2 mM MgCl2, 10 mM CaCl2, 0.2 mM dithiothreitol, and 0.05% (v/v) Pluronic F-127 at 37°C); 0.01 mM for 4-[4-(4,4,4-trifluoro-3-methylbut-2-enoylamino)-benzenesulfonyl]piperazine-1-carboxylic acid tert-butyl ester (IC50 above 0.01 mM, in 25 mM HEPES, pH 7.4, 250 mM NaCl, 2 mM MgCl2, 10 mM CaCl2, 0.2 mM dithiothreitol, and 0.05% (v/v) Pluronic F-127 at 37°C); 0.013 mM for 4-(4-acryloylamino-3-fluorobenzenesulfonyl)piperazine-1-carboxylic acid benzyl ester (in 25 mM HEPES, pH 7.4, 250 mM NaCl, 2 mM MgCl2, 10 mM CaCl2, 0.2 mM dithiothreitol, and 0.05% (v/v) Pluronic F-127 at 37°C); 0.016 mM for ethenesulfonic acid (4-bromophenyl)amide (in 25 mM HEPES, pH 7.4, 250 mM NaCl, 2 mM MgCl2, 10 mM CaCl2, 0.2 mM dithiothreitol, and 0.05% (v/v) Pluronic F-127 at 37°C); 0.016 mM for 4-[4-(3-diazo-2-oxopropyl)benzenesulfonyl]piperazine-1-carboxylic acid benzyl ester (in 25 mM HEPES, pH 7.4, 250 mM NaCl, 2 mM MgCl2, 10 mM CaCl2, 0.2 mM dithiothreitol, and 0.05% (v/v) Pluronic F-127 at 37°C); 0.026 mM for N-[4-phenoxyphenyl]acrylamide (in 25 mM HEPES, pH 7.4, 250 mM NaCl, 2 mM MgCl2, 10 mM CaCl2, 0.2 mM dithiothreitol, and 0.05% (v/v) Pluronic F-127 at 37°C); 0.028 mM for 4-[4-(cyanomethylcarbamoyl)benzenesulfonyl]piperazine-1-carboxylic acid tert-butyl ester (in 25 mM HEPES, pH 7.4, 250 mM NaCl, 2 mM MgCl2, 10 mM CaCl2, 0.2 mM dithiothreitol, and 0.05% (v/v) Pluronic F-127 at 37°C); 0.029 mM for N-(4-fluorophenyl)acrylamide (in 25 mM HEPES, pH 7.4, 250 mM NaCl, 2 mM MgCl2, 10 mM CaCl2, 0.2 mM dithiothreitol, and 0.05% (v/v) Pluronic F-127 at 37°C); 0.03 mM for pyrrolidine-1-carboxylic acid (4-acryloylaminophenyl)-amide (in 25 mM HEPES, pH 7.4, 250 mM NaCl, 2 mM MgCl2, 10 mM CaCl2, 0.2 mM dithiothreitol, and 0.05% (v/v) Pluronic F-127 at 37°C); 0.043 mM for N-(4-bromobenzyl)acrylamide (in 25 mM HEPES, pH 7.4, 250 mM NaCl, 2 mM MgCl2, 10 mM CaCl2, 0.2 mM dithiothreitol, and 0.05% (v/v) Pluronic F-127 at 37°C); 0.043 mM for N-phenylacrylamide (in 25 mM HEPES, pH 7.4, 250 mM NaCl, 2 mM MgCl2, 10 mM CaCl2, 0.2 mM dithiothreitol, and 0.05% (v/v) Pluronic F-127 at 37°C); 0.045 mM for N-[4-toluyl]acrylamide (in 25 mM HEPES, pH 7.4, 250 mM NaCl, 2 mM MgCl2, 10 mM CaCl2, 0.2 mM dithiothreitol, and 0.05% (v/v) Pluronic F-127 at 37°C); 0.058 mM for N-[4-methoxyphenyl]acrylamide (in 25 mM HEPES, pH 7.4, 250 mM NaCl, 2 mM MgCl2, 10 mM CaCl2, 0.2 mM dithiothreitol, and 0.05% (v/v) Pluronic F-127 at 37°C); 0.076 mM for 4-[4-acryloylamino-3-(isobutylmethylamino)-benzenesulfonyl]piperazine-1-carboxylic acid benzyl ester (in 25 mM HEPES, pH 7.4, 250 mM NaCl, 2 mM MgCl2, 10 mM CaCl2, 0.2 mM dithiothreitol, and 0.05% (v/v) Pluronic F-127 at 37°C); 0.08 mM for 4-[4-(cyanomethylcarbamoyl)benzenesulfonyl]piperazine-1-carboxylic acid tert-butyl ester (IC50 above 0.08 mM, in 25 mM HEPES, pH 7.4, 250 mM NaCl, 2 mM MgCl2, 10 mM CaCl2, 0.2 mM dithiothreitol, and 0.05% (v/v) Pluronic F-127 at 37°C); 0.08 mM for N-(4-bromophenyl)propionamide (IC50 above 0.08 mM, in 25 mM HEPES, pH 7.4, 250 mM NaCl, 2 mM MgCl2, 10 mM CaCl2, 0.2 mM dithiothreitol, and 0.05% (v/v) Pluronic F-127 at 37°C)
IC50: 0.08 mM for N-(2-bromophenyl)acrylamide (IC50 above 0.08 mM, in 25 mM HEPES, pH 7.4, 250 mM NaCl, 2 mM MgCl2, 10 mM CaCl2, 0.2 mM dithiothreitol, and 0.05% (v/v) Pluronic F-127 at 37°C); 0.08 mM for 4-[4-(2-methylacryloylamino)benzenesulfonyl]piperazine-1-carboxylic acid tert-butyl ester (IC50 above 0.08 mM, in 25 mM HEPES, pH 7.4, 250 mM NaCl, 2 mM MgCl2, 10 mM CaCl2, 0.2 mM dithiothreitol, and 0.05% (v/v) Pluronic F-127 at 37°C); 0.08 mM for 4-[4-(2-methylbut-2-enoylamino)benzenesulfonyl]-piperazine-1-carboxylic acid tert-butyl ester (IC50 above 0.08 mM, in 25 mM HEPES, pH 7.4, 250 mM NaCl, 2 mM MgCl2, 10 mM CaCl2, 0.2 mM dithiothreitol, and 0.05% (v/v) Pluronic F-127 at 37°C); 0.08 mM for 4-[4-(3-cyanomethylureido)benzenesulfonyl]piperazine-1-carboxylic acid tert-butyl ester (IC50 above 0.08 mM, in 25 mM HEPES, pH 7.4, 250 mM NaCl, 2 mM MgCl2, 10 mM CaCl2, 0.2 mM dithiothreitol, and 0.05% (v/v) Pluronic F-127 at 37°C); 0.08 mM for 4-[4-(ethoxycarbonylmethylamino)benzenesulfonyl]-piperazine-1-carboxylic acid tert-butyl ester (IC50 above 0.08 mM, in 25 mM HEPES, pH 7.4, 250 mM NaCl, 2 mM MgCl2, 10 mM CaCl2, 0.2 mM dithiothreitol, and 0.05% (v/v) Pluronic F-127 at 37°C); 0.08 mM for 4-[4-(2-cyanoacetylamino)benzenesulfonyl]piperazine-1-carboxylic acid tert-butyl ester (IC50 above 0.08 mM, in 25 mM HEPES, pH 7.4, 250 mM NaCl, 2 mM MgCl2, 10 mM CaCl2, 0.2 mM dithiothreitol, and 0.05% (v/v) Pluronic F-127 at 37°C); 0.08 mM for 4-[4-(2-oxopropionylamino)benzenesulfonyl]piperazine-1-carboxylic acid tert-butyl ester (IC50 above 0.08 mM, in 25 mM HEPES, pH 7.4, 250 mM NaCl, 2 mM MgCl2, 10 mM CaCl2, 0.2 mM dithiothreitol, and 0.05% (v/v) Pluronic F-127 at 37°C); 0.08 mM for 4-(4-cyanobenzenesulfonyl)piperazine-1-carboxylic acid tert-butyl ester (IC50 above 0.08 mM, in 25 mM HEPES, pH 7.4, 250 mM NaCl, 2 mM MgCl2, 10 mM CaCl2, 0.2 mM dithiothreitol, and 0.05% (v/v) Pluronic F-127 at 37°C); 0.08 mM for 4-[4-(2-ethoxycarbonylvinyl)benzenesulfonyl]piperazine-1-carboxylic acid benzyl ester (IC50 above 0.08 mM, in 25 mM HEPES, pH 7.4, 250 mM NaCl, 2 mM MgCl2, 10 mM CaCl2, 0.2 mM dithiothreitol, and 0.05% (v/v) Pluronic F-127 at 37°C); 0.08 mM for [4-[(4-aminophenyl)sulfonyl]piperazin-1-yl](cyclopropyl)methanone (IC50 above 0.08 mM, in 25 mM HEPES, pH 7.4, 250 mM NaCl, 2 mM MgCl2, 10 mM CaCl2, 0.2 mM dithiothreitol, and 0.05% (v/v) Pluronic F-127 at 37°C); 0.091 mM for 4-[4-(3-ethoxycarbonylallyl)benzenesulfonyl]piperazine-1-carboxylic acid benzyl ester (in 25 mM HEPES, pH 7.4, 250 mM NaCl, 2 mM MgCl2, 10 mM CaCl2, 0.2 mM dithiothreitol, and 0.05% (v/v) Pluronic F-127 at 37°C)
Expression: up-regulated (enzyme expression is up-regulated in the brains of Huntingtons disease patients)
Cloning: expressed in Escherichia coli Rosetta 2 (DE3) cells
Purification: TALON resin column chromatography and Superdex 200 gel filtration

Salter, N.W.; Ande, S.R.; Nguyen, H.K.; Nyomba, B.L.; Mishra, S. Functional characterization of naturally occurring transglutaminase 2 mutants implicated in early-onset type 2 diabetes (2012), J. Mol. Endocrinol., 48, 203-216.
Organisms: Mus musculus
Metals and ions: Ca2+ (dependent on)
Function: malfunction (transglutaminase 2 (TG2) mutations are associated with diabetes type 2. Lack of TG2 reduces glucose-stimulated insulin secretion from the pancreatic islets)
Variants: C277A (the mutant lacks transamidation function); I331N (the mutant is associated with early-onset type 2 diabetes, has no GTP-binding ability and shows 32% of wild type activity); M330R (the mutant is associated with early-onset type 2 diabetes, has very weak GTP-binding ability and shows 20% of wild type activity); N333S (the mutant is associated with early-onset type 2 diabetes, has elevated GTP-binding ability and shows 7% of wild type activity)
Cloning: expressed in INS-1E cells

Campos, A.; Carvajal-Vallejos, P.K.; Villalobos, E.; Franco, C.F.; Almeida, A.M.; Coelho, A.V.; Torne, J.M.; Santos, M. Characterisation of Zea mays L. plastidial transglutaminase: interactions with thylakoid membrane proteins (2010), Plant Biol., 12, 708-716.
Organisms: Zea mays
Natural substrates and products: protein-bound gamma-glutamine + putrescine -> ?
Metals and ions: Ca2+ (dependent on)
Expression: up-regulated (in developing and mature chloroplasts enzyme activity is significantly higher than that measured in the dark (27fold higher in light with respect to dark, in mature chloroplasts))
Localisation: plastid (plastid membrane); thylakoid membrane
Source tissue: seedling
Subunits: x * 58000, SDS-PAGE
Molecular weight: 58000 Da (x * 58000, SDS-PAGE)

Dafik, L.; Albertelli, M.; Stamnaes, J.; Sollid, L.M.; Khosla, C. Activation and inhibition of transglutaminase 2 in mice (2012), PLoS ONE, 7, e30642.
Organisms: Mus musculus
Metals and ions: Ca2+ (dependent on)
Activators (+): polyinosinic-polycytidylic acid (treatment with 15-30 mg/kg polyinosinic-polycytidylic acid results in villous atrophy and activation of TG2 at the villus tips in small intestine)
Inhibitors (-): ERW1041E
Source tissue: duodenum; ileum; jejunum; small intestine (enzyme activity is most pronounced in the duodenum, and decreased progressively in the jejunum and ileum)

Roy, I.; Smith, O.; Clouthier, C.M.; Keillor, J.W. Expression, purification and kinetic characterisation of human tissue transglutaminase (2013), Protein Expr. Purif., 87, 41-46.
Organisms: Homo sapiens
Natural substrates and products: N-acetyl-PNPQLPF + alkylamine -> ?; N-Cbz-L-glutaminyl(gamma-4-nitrophenylester)glycine + alkylamine -> ?; [protein]-L-glutamine + alkylamine -> [protein]-N5-alkyl-L-glutamine + NH3
Substrates and products: Ac-PNPQLPF-OH + alkylamine -> ?; N-Cbz-Glu(gamma-4-nitrophenylester)Gly + alkylamine -> 4-nitrophenol + ?
Metals and ions: Ca2+ (dependent on)
Inhibitors (-): acetonitrile (48% residual activity at 5% (v/v)); acrylonitrile (68 and 48% residual activity at 2.5 and 5.0 mM, respectively); CP30a (reversible inhibitor); CP4d (reversible inhibitor); DMF (90% residual activity at 2.5 and 5% (v/v)); NC-I052 (irreversible inhibitor)
Ki: 0.001 mM for CP4d (at pH 7.0 and 25°C); 0.001 mM for CP4d (0.05 mM EDTA, 3.3 mM CaCl2, in 0.11 M MOPS at pH 7.0 and 25°C); 0.004 mM for CP30a (at pH 7.0 and 25°C); 0.004 mM for CP30a (0.05 mM EDTA, 3.3 mM CaCl2, in 0.11 M MOPS at pH 7.0 and 25°C); 0.019 mM for NC-I052 (at pH 7.0 and 25°C); 0.019 mM for NC-I052 (0.05 mM EDTA, 3.3 mM CaCl2, in 0.11 M MOPS at pH 7.0 and 25°C)
KM: 0.011 mM for N-acetyl-PNPQLPF (apparent value, 0.05 mM EDTA, 3.3 mM CaCl2, in 0.11 M MOPS at pH 7.0 and 25°C); 0.014 mM for Ac-PNPQLPF-OH (at pH 7.0 and 25°C); 0.014 mM for N-Cbz-L-glutaminyl(gamma-4-nitrophenylester)glycine (0.05 mM EDTA, 3.3 mM CaCl2, in 0.11 M MOPS at pH 7.0 and 25°C)
Specific activity: 0.01 µmol/min/mg (recombinant enzyme from lysate supernatant, at pH 7.0 and 25°C); 0.01 µmol/min/mg (unpurified enzyme, with N-Cbz-Glu(gamma-4-nitrophenylester)Gly as substrate, at pH 7.0 and 25°C); 0.33 µmol/min/mg (purified recombinant enzyme, at pH 7.0 and 25°C); 0.33 µmol/min/mg (purified enzyme, with N-Cbz-Glu(gamma-4-nitrophenylester)Gly as substrate, at pH 7.0 and 25°C)
Subunits: x * 104000, GST and PreScission Protease-tagged enzyme, estimated from SDS-PAGE; x * 77600, untagged enzyme, estimated from SDS-PAGE; x * 77600, calculated from SDS-PAGE
Molecular weight: 77600 Da (x * 77600, untagged enzyme, estimated from SDS-PAGE); 77600 Da (x * 77600, calculated from SDS-PAGE); 104000 Da (x * 104000, GST and PreScission Protease-tagged enzyme, estimated from SDS-PAGE)
Storage: -80C, purified enzyme, 0.05 mM EDTA, 3.3 mM CaCl2, in 0.11 M MOPS at pH 7.0, several months, no loss of activity; 4°C, lyophilised purified enzyme, 1 week, 80% loss of activity; 4°C, purified enzyme, 0.05 mM EDTA, 3.3 mM CaCl2, in 0.11 M MOPS at pH 7.0, 1 week, 10% loss of activity; 4°C, purified enzyme, 0.05 mM EDTA, 3.3 mM CaCl2, in 0.11 M MOPS at pH 7.0, 2 weeks, 25% loss of activity
Organic solvents: dimethylformamide (about 90% activity at 2.5 and 5.0 mM dimethylformamide); DMSO (100% activity in the presence of 2.5 and 5.0 mM DMSO); the enzyme is not affected by DMSO
Cloning: expressed in Escherichia coli BL21(DE3) cells
Purification: glutathione Sepharose 4B resin chromatography; glutathione Sepharose column chromatography

Du, K.; Liu, Z.; Cui, W.; Zhou, L.; Liu, Y.; Du, G.; Chen, J.; Zhou, Z. pH-dependent activation of Streptomyces hygroscopicus transglutaminase mediated by intein (2014), Appl. Environ. Microbiol., 80, 723-729.
Organisms: Streptomyces hygroscopicus, Streptomyces hygroscopicus WSH03-13
Natural substrates and products: [protein]-L-glutamine + alkylamine -> [protein]-N5-alkyl-L-glutamine + NH3 [Streptomyces hygroscopicus, Streptomyces hygroscopicus WSH03-13]
Substrates and products: N-carboxybenzoyl-L-glutaminyl-glycine + ? -> L-glutamic acid gamma-monohydroxamate + ? [Streptomyces hygroscopicus, Streptomyces hygroscopicus WSH03-13]
KM: 68.3 mM for N-carboxybenzoyl-L-glutaminyl-glycine (native enzyme, at pH 8.0 and 37°C) [Streptomyces hygroscopicus]; 69.4 mM for N-carboxybenzoyl-L-glutaminyl-glycine (recombinant enzyme, at pH 8.0 and 37°C) [Streptomyces hygroscopicus]
Localisation: periplasm [Streptomyces hygroscopicus]
Subunits: x * 40000, SDS-PAGE [Streptomyces hygroscopicus]
Molecular weight: 40000 Da (x * 40000, SDS-PAGE) [Streptomyces hygroscopicus]
Cloning: expressed in Escherichia coli BL21(DE3) cells [Streptomyces hygroscopicus]
Purification: HisTrap column chromatography and Resource Q column chromatography [Streptomyces hygroscopicus]

Gundersen, M.T.; Keillor, J.W.; Pelletier, J.N. Microbial transglutaminase displays broad acyl-acceptor substrate specificity (2014), Appl. Microbiol. Biotechnol., 98, 219-230.
Organisms: Streptomyces mobaraensis
Natural substrates and products: [protein]-L-glutamine + alkylamine -> [protein]-N5-alkyl-L-glutamine + NH3
Substrates and products: no activity with carbamic acid, thiamine, 2-bromoethylamine, N-ethylmethylamine, sarcosine, butanol, butanethiol, or L-isoleucine methyl ester; Z-Gln-Gly + 3-anisidine -> ?; Z-Gln-Gly + 3-chloro-4-fluorobenzylamine -> ?; Z-Gln-Gly + 4-xylenediamine -> ?; Z-Gln-Gly + 5-aminovaleric acid -> ?; Z-Gln-Gly + 6-aminocaproic acid -> ?; Z-Gln-Gly + aminoacetonitrile -> ? (high activity); Z-Gln-Gly + aniline -> ?; Z-Gln-Gly + benzylamine -> ? (high activity); Z-Gln-Gly + beta-alanine -> ?; Z-Gln-Gly + cadaverine -> ? (high activity); Z-Gln-Gly + cyclohexylamine -> ?; Z-Gln-Gly + cyclohexylmethylamine -> ?; Z-Gln-Gly + D-serine methyl ester -> ?; Z-Gln-Gly + ethylamine azide -> ? (high activity); Z-Gln-Gly + gamma-aminobutyric acid -> ?; Z-Gln-Gly + glycine -> ?; Z-Gln-Gly + glycine ethyl ester -> ? (high activity); Z-Gln-Gly + hydroxamate -> L-glutamic acid gamma-monohydroxamate + NH3 (high activity); Z-Gln-Gly + L-cysteine ethyl ester -> ?; Z-Gln-Gly + L-serine methyl ester + hydroxamate -> ?; Z-Gln-Gly + L-threonine ethyl ester -> ?; Z-Gln-Gly + Nalpha-acetyl-L-lysine methyl ester -> ? (high activity); Z-Gln-Gly + O-benzylhydroxylamine -> ?; Z-Gln-Gly + propargylamine -> Z-Nepsilon-propargyl-Gln-Gly + NH3 (high activity); Z-Gln-Gly + propylamine azide -> ? (high activity); Z-Gln-Gly + tryptophan methyl ester -> ?
Cloning: expressed in Escherichia coli BL21(DE3) cells
Purification: Ni-NTA column chromatography

Enzyme: EC 2.3.2.13: protein-glutamine gamma-glutamyltransferase.
Prime 2012, Names used: TG2; TGM2; tissue transglutaminase 2; transglutaminase 2
Salter 2012, Names used: TG2; transglutaminase 2
Campos 2010, Protein: cultivar G-5054
Campos 2010, Names used: chloroplast transglutaminase; chlTGase; TGase; transglutaminase
Dafik 2012, Names used: TG2; tissue transglutaminase; transglutaminase 2
Roy 2013, Protein: TGM2 (P21980)
Roy 2013, Names used: TG2; TGase; tissue transglutaminase
Du 2014, Names used: microbial transglutaminase [Streptomyces hygroscopicus]; MTG [Streptomyces hygroscopicus]; TGase [Streptomyces hygroscopicus]
Gundersen 2014, Names used: microbial transglutaminase; MTG